ERK2 MAP kinase regulates SUFU binding by multisite phosphorylation of GLI1.
Source: Biofactoid, through Pathway Commons. Organism: Homo sapiens.
The pairs below are inferred automatically from reactions and complexes. Any citations are for those, not for the pair itself.

Relations between its molecules:
MAPK1 controls phosphorylation of GLI1 [PMID 26190112, 28562331, 35831023].

Genes (2): GLI1, MAPK1